farglitazar
Mus musculus, Comparative Toxicogenomics Database, MeSH C422415

Interactions in context:
- farglitazar binds to and results in increased activity of PPARG protein (PMID 33049310)
